MNXR117128: medium-chain acyl-CoA dehydrogenase

Reaction: a medium-chain (2E)-2-enoyl-CoA (MNXM168304) + a reduced electron-transfer flavoprotein (MNXM2229) = an oxidized electron-transfer flavoprotein (MNXM53428) + a medium-chain fatty acyl-CoA (MNXM730987)
Not balanced or not checked.
EC numbers: 1.3.8.7 (medium-chain acyl-CoA dehydrogenase)

The same reaction in each source database:
- MetaCyc RXN-11734: a medium-chain 2,3,4-saturated fatty acyl CoA + an oxidized electron-transfer flavoprotein + H+ => a medium-chain (2E)-2-enoyl-CoA + a reduced electron-transfer flavoprotein
